2-aminophenol degradation

Organisms with evidence: Pseudomonas sp. AP3, Ectopseudomonas oleovorans, Comamonas testosteroni CNB-1, Pseudomonas fluorescens, Homo sapiens, Pseudomonas putida, Paenibacillus sp. JJ-1b
Source: MetaCyc
The source copy stores no step order; order and directions below are inferred from shared metabolites.

Reaction steps:
1. 2-aminophenol + oxygen => (2Z,4E)-2-amino-6-oxohexa-2,4-dienoate (EC 1.13.11.74; RXN-8818)
   enzyme: 2-aminophenol 1,6-dioxygenase [Pseudomonas sp. AP3], encoded by amnA (O33478) + amnB (O33477); cofactors: Fe2+; inhibited by Fe3+, Mn2+, Hg2+, Ag+, Cu2+
   enzyme: 2-aminophenol-1,6-dioxygenase [Pseudomonas oleovorans], encoded by amnA (O34137) + amnB (O24680); cofactors: Fe2+
   enzyme: 2-aminophenol 1,6-dioxygenase [Comamonas testosteroni], encoded by cnbCb (Q6J1Z6) + cnbCa (Q6J1Z5)
2. (2Z,4E)-2-amino-6-oxohexa-2,4-dienoate + NAD+ + H2O => (2Z,4E)-2-aminomuconate + NADH + 2 H+ (EC 1.2.1.32; 1.2.1.32-RXN)
   enzyme: 2-aminomuconic 6-semialdehyde dehydrogenase [Pseudomonas sp. AP3], encoded by amnC (Q9KWS5); inhibited by p-chloromercuribenzoate, Hg2+, Ag+
   enzyme: 2-aminomuconate semialdehyde dehydrogenase, gene not recorded
   enzyme: 2-aminomucoate semialdehyde dehydrogenase [Pseudomonas oleovorans], encoded by amnC (O68391)
   enzyme: 2-aminomuconate semialdehyde dehydrogenase [Comamonas testosteroni], encoded by cnbD (Q38M39)
   enzyme: 2-aminomuconate 6-semialdehyde dehydrogenase [Pseudomonas fluorescens], encoded by nbaE (Q83V33)
   enzyme: 2-aminomuconate-semialdehyde dehydrogenase, gene not recorded; inhibited by p-chloromercuribenzoate, Co2+, Hg2+, Cu2+, Ni2+
   enzyme: 2-aminomuconate 6-semialdehyde dehydrogenase [Homo sapiens], encoded by ALDH8A1 (Q9H2A2); located in cytoplasm
3. H2O + (2Z,4E)-2-aminomuconate => (3E)-2-oxohex-3-enedioate + ammonium (EC 3.5.99.5; 3.5.99.5-RXN)
   enzyme: 2-aminomuconate deaminase [Pseudomonas fluorescens], encoded by nbaF (Q83V27)
   enzyme: 2-aminomuconate deaminase [Pseudomonas sp. AP3], encoded by amnD (Q9KWS2); inhibited by Pb2+, Cu2+, Hg2+
   enzyme: 2-aminomuconate deaminase [Pseudomonas oleovorans], encoded by P81593
   enzyme: 2-aminomuconate deaminase, gene not recorded (protein 2-aminomuconate deaminase subunit)
4. (3E)-2-oxohex-3-enedioate + H+ => (2Z)-2-hydroxypenta-2,4-dienoate + CO2 (EC 4.1.1.77; 4.1.1.77-RXN)
   enzyme: 2-oxo-3-hexenedioate decarboxylase [Comamonas testosteroni], encoded by cnbF (Q38M37)
   enzyme: 2-oxo-3-hexenedioate decarboxylase [Pseudomonas putida], encoded by xylI (P49155)
   enzyme: 2-oxo-3-hexenedioate decarboxylase, gene not recorded; cofactors: Mg2+; inhibited by Fe2+, Mn2+, tiron, N-ethylmaleimide, iodoacetate, ferricyanide, p-chloromercuribenzoate, Co2+
   enzyme: 2-oxo-3-hexenedioate decarboxylase [Paenibacillus sp. JJ-1b], encoded by praD (C4TP06)
   enzyme: 2-oxo-3-hexenedioate decarboxylase [Pseudomonas fluorescens], encoded by nbaG (Q83V28)
   enzyme: 2-oxo-3-hexenedioate decarboxylase [Pseudomonas sp. AP3], encoded by amnE (Q9KWS3); cofactors: Mg2+, Mn2+; inhibited by Ag+, Fe2+, Fe3+, Cu2+

Genes (16): amnA, amnB, cnbCb, cnbCa, amnC, cnbD, nbaE, ALDH8A1, nbaF, amnD, P81593, cnbF, xylI, praD, nbaG, amnE

Identifier: PWY-6210
Pathway class: Aromatic Compound Degradation
Expected taxonomic range: Bacteria
